MNXR114993: cyanocobalamin reductase

Reaction: 2 a [cyanocobalamin reductase CblC] (MNXM1089711) + NADPH (MNXM738702) + 2 Dicopac (MNXM741521) = NADP(+) (MNXM5) + 2 hydrogen cyanide (MNXM727657) + 2 cob(II)alamin-[corrinoid adenosyltranferase] (MNXM743829)
Not balanced or not checked.
Compounds:
- a [cyanocobalamin reductase CblC] (MNXM1089711; metacycM:CblC), H4*, charge 0, SMILES [H][*]([H])([H])[H]
- NADPH (MNXM738702; chebi:57783), C21H26N7O17P3, charge -4, SMILES NC(=O)C1=CN([C@@H]2O[C@H](COP(=O)([O-])OP(=O)([O-])OC[C@H]3O[C@@H](N4C=NC5=C4N=CN=C5N)[C@H](OP(=O)([O-])[O-])[C@@H]3O)[C@@H](O)[C@H]2O)C=CC1
- Dicopac (MNXM741521; seedM:cpd01826), C63H86CoN14O14P, charge -2, SMILES CC1=C(C)C=C2C(=C1)N1C=[N+]2[Co-3]234(C#N)N5C6=CC7=C(CCC(N)=O)[C@](C)(CC(N)=O)C(=C(C)C8=[N+]2[C@@](C)([C@H]2[C@H](CC(N)=O)[C@@](C)(CCC(=O)NC[C@@H](C)OP(=O)([O-])O[C@H]9[C@@H](O)[C@@H]1O[C@@H]9CO)C(=C(C)C5=C(CCC(N)=O)C6(C)C)N23)[C@@](C)(CC(N)=O)[C@@H]8CCC(N)=O)N74
- NADP(+) (MNXM5; chebi:58349), C21H25N7O17P3, charge -3, SMILES NC(=O)C1=CC=C[N+]([C@@H]2O[C@H](COP(=O)([O-])OP(=O)([O-])OC[C@H]3O[C@@H](N4C=NC5=C4N=CN=C5N)[C@H](OP(=O)([O-])[O-])[C@@H]3O)[C@@H](O)[C@H]2O)=C1
- hydrogen cyanide (MNXM727657; chebi:18407), CHN, charge 0, SMILES [H]C#N
- cob(II)alamin-[corrinoid adenosyltranferase] (MNXM743829; metacycM:CPD-20904), C62H88CoN13O14P*, charge 0, SMILES [*].CC1=C(C)C=C2C(=C1)N=CN2[C@H]1O[C@H](CO)[C@@H](OP(=O)([O-])O[C@H](C)CNC(=O)CC[C@@]2(C)C3=C(C)C4=[N+]5C(=CC6=[N+]7C(=C(C)C8=[N+]9[C@@](C)([C@@H]([C@@H]2CC(N)=O)N3[Co-2]579)[C@@](C)(CC(N)=O)[C@@H]8CCC(N)=O)[C@@](C)(CC(N)=O)[C@@H]6CCC(N)=O)C(C)(C)[C@@H]4CCC(N)=O)[C@H]1O
EC numbers: 1.16.1.6 (cyanocobalamin reductase)

The same reaction in each source database:
- MetaCyc 1.6.99.12-RXN: 2 cob(II)alamin-[cyanocobalamin reductase CblC] + NADP+ + 2 hydrogen cyanide <= 2 cyanocob(III)alamin + 2 a [cyanocobalamin reductase CblC] + NADPH + H+
